Pathway figure: Laser Microdissection-Based Tissue-Specific Transcriptome Analysis Reveals a Novel Regulatory Network of Genes Involved in Heat-Induced Grain Chalk in Rice Endosperm
Paper: PMC6400107
Possible Homo sapiens genes, matched automatically to the figure's text: ERF, MYB, MSC, MAK
